# Calcium propionate
KEGG compound C18379

[Properties]
Formula: C6H10CaO4
Exact mass: 186.0205
Mol weight: 186.22

[Comment]
Same as: D09875

[Cross-references]
CAS: 4075-81-4
PubChem: 124489053
ChEBI: 81716
